Regulated operon: upp
Species: Bacillus subtilis 168
Database: DBTBS 4.1

Genes
Genes Synonyms Direction Genome position Function COG ID
upp ipc-35d - 3788426..3789055 COG0035F

Operon evidence: Genome analysis
Reference: Presecan E, et al. (1997), Genbank Z38002

Promoters

No Data

Terminator

Terminator sequence Absolute position Position from stop codon Free energy [kcal/mol] Downstream of
TGAAATCCCCAAAAGGGGGTTTCATTTTTTTATC
     >>>>>    <<<<<
3788403..3788416
10..23
-8.6
upp
